# N-(p-Hydroxyphenethyl)actinidine
KEGG compound C09984

Properties
- Formula: C18H22NO
- Exact mass: 268.1701
- Mol weight: 268.37

Cross-references
- CAS: 15794-92-0
- PubChem: 12170
- ChEBI: 7102
- KNApSAcK: C00001979
- NIKKAJI: J2.771.419F
